19-Hydroxytestosterone (cpd03140) in ModelSEED biochemistry

formula C19H28O3, charge 0, mass 304.0; SMILES C[C@]12CC[C@H]3[C@@H](CC=C4CC(=O)CC[C@@]43CO)[C@@H]1CC[C@@H]2O; InChIKey DBQMFEDXDNQHQE-KOUJMVCDSA-N

Synonyms: 17beta,19-Dihydroxyandrost-4-en-3-one; 17beta,19-dihydroxyandrost-4-en-3-one

KEGG C05294; MetaCyc 19-HYDROXYTESTOSTERONE; ChEBI 798; BiGG whtststerone

Formed in:
- NADPH + O2 + H+ + Testosterone => H2O + NADP + 19-Hydroxytestosterone (rxn01811, EC 1.14.14.1)
- O2 + Testosterone + Reduced flavoprotein <=> H2O + 19-Hydroxytestosterone + Oxidized flavoprotein (rxn11958, EC 1.14.14.1)
- O2 + Testosterone + Reduced-Flavoproteins <=> H2O + H+ + 19-Hydroxytestosterone + Oxidized-Flavoproteins (rxn26977, EC 1.14.14.1)
- O2 + Testosterone + reduced [NADPH--hemoprotein reductase] <=> H2O + H+ + 19-Hydroxytestosterone + oxidized [NADPH--hemoprotein reductase] (rxn50769)
Consumed in:
- 19-Hydroxytestosterone => 2 H+ + 19-Oxotestosterone (rxn06780)
- O2 + 19-Hydroxytestosterone + AH2 <=> 2 H2O + A + 19-Oxotestosterone (rxn11617)
- O2 + 19-Hydroxytestosterone + Reduced flavoprotein <=> 2 H2O + Oxidized flavoprotein + 19-Oxotestosterone (rxn12001, EC 1.14.14.1)
- O2 + 19-Hydroxytestosterone + Reduced-Flavoproteins <=> 2 H2O + H+ + 19-Oxotestosterone + Oxidized-Flavoproteins (rxn26978, EC 1.14.14.1)
- O2 + 19-Hydroxytestosterone + Reduced flavin <=> 2 H2O + H+ + Flavin + 19-Oxotestosterone (rxn43678)
- O2 + 19-Hydroxytestosterone + reduced [NADPH--hemoprotein reductase] <=> 2 H2O + H+ + 19-Oxotestosterone + oxidized [NADPH--hemoprotein reductase] (rxn50770)